COLEC11 (Homo sapiens): relations recorded in Comparative Toxicogenomics Database
Pathway Commons computed the links between genes from records about chemicals. Many just mean that two genes share a chemical or a treatment in the cited papers.

COLEC11 has its expression controlled by INS [PMID 28628672].
COLEC11 is affected by 2-methylcholine [PMID 21179406]; 3-isobutyl-1-methyl-7H-xanthine [PMID 28628672]; 4,4'-sulfonyldiphenol [PMID 28628672]; N(alpha)-methyl-L-tryptophan [PMID 31054353]; Resveratrol [PMID 23557933]; aflatoxin B1 [PMID 30157460]; all-trans-retinoic acid [PMID 23724009]; benzo[a]pyrene [PMID 20106945, 26238291, 27901495]; bisphenol A [PMID 28628672, 31601247]; bisphenol F [PMID 28628672]; dexamethasone [PMID 28628672]; hydrogen peroxide [PMID 21179406]; indometacin [PMID 28628672]; iron dichloride [PMID 35984750]; resorcinol [PMID 22623647]; rotenone [PMID 29955902]; sodium arsenite [PMID 29301061]; valproic acid [PMID 28001369, 35594946].